Organism: Homo sapiens
Source: DisGeNet, disease

Members (83):
1. ADM, AGER, AGT, AIF1, ALOX12, ALOX5, AVP, BDKRB1, BDKRB2, CACNA1H, CACNA2D1, CALCA, CAMK2A, CARTPT, CCKBR, CCL2, CNR1, CNR2, COMT, CRHR1, CSK, CXCL8, DRD3, EDN1, FOS, GAL, GDNF, GFAP, GRIN1, GRIN2B, HMGB1, HOXD1, HTR2A, IGF1, IL10, IL1A, IL1B, IL1RN, IL6, INSR, ITGA2, KNG1, MAPK1, MAPK3, MAPK7, MAPK8, MAPK9, MC1R, MMP3, MPZ
2. NGF, NOS1, NOS2, NTF3, OPRM1, P2RX2, P2RX3, PDYN, PNOC, PRKCE, PRKCG, PRKCZ, PROK2, PROKR1, PTGER1, PTGS1, PTGS2, PTHLH, RAF1, SCN10A, SCN11A, SLC12A5, SPARC, SYN2, TAC1, TACR1, THBD, TNF, TNFRSF11B, TRPA1, TRPV1, TRPV4, VIP

Category: Tactile Allodynia